Biomechanical relationships between the corneal endothelium and Descemet’s membrane
PMC5370075

Possible Homo sapiens genes, matched automatically to the figure's text: MST1, LATS1, LATS2, RHO, LPA
